SST3 receptor
Class: G protein-coupled receptor
Family: Somatostatin receptors
Genes: human SSTR3; mouse Sstr3; rat Sstr3

Ligands:
- Endogenous: CST-17 [CORT] (agonist, full agonist; pKi 8.7-9.9; human; PMID 9650799, 10598788, 15333679)
- Endogenous: SRIF-14 [SST|Sst|Sst] (agonist, full agonist; pIC50 10.1; mouse; PMID 8100350)
- Endogenous: SRIF-14 [SST|Sst|Sst] (agonist, full agonist; pKi 8.7-10.0; human; PMID 9784130, 8769372, 9650799, 10598788, 15333679, 7988476, 11520208, 9724791, 8097479)
- Endogenous: SRIF-14 [SST|Sst|Sst] (agonist, full agonist; pKi 8.9; rat; PMID 9600011)
- Endogenous: SRIF-28 [SST|Sst|Sst] (agonist, full agonist; pKi 9.1; rat; PMID 9600011)
- Endogenous: SRIF-28 [SST|Sst|Sst] (agonist, full agonist; pKi 8.1-9.9; human; PMID 8769372, 9650799, 10598788, 9600011, 15333679, 7988476, 8097479)
- Endogenous: SRIF-28 [SST|Sst|Sst] (agonist, full agonist; pIC50 10.2; mouse; PMID 8100350)
- Approved drug: lanreotide (agonist, full agonist; pKi 7.2-8.0; human; PMID 8769372, 9650799, 10598788, 7988476)
- Approved drug: lanreotide (agonist, full agonist; pKi 6.9; rat; PMID 9600011)
- Approved drug: lanreotide (agonist, full agonist; pIC50 8.2; mouse; PMID 8100350)
- Approved drug: octreotide (agonist, full agonist; pIC50 8.5; mouse; PMID 8100350)
- Approved drug: octreotide (agonist, full agonist; pKi 7.4-8.6; human; PMID 8769372, 9650799, 10598788, 7988476, 9724791, 8097479)
- Approved drug: octreotide (agonist, full agonist; pKi 7.8; rat; PMID 9600011)
- Approved drug: pasireotide (agonist, full agonist; pIC50 8.8; human; PMID 15477717)
- Approved drug: vapreotide (agonist, full agonist; pKi 7.1; rat; PMID 9600011)
- Approved drug: vapreotide (agonist, full agonist; pKi 7.4-7.9; human; PMID 8769372, 9650799, 7988476)
- BIM 23023 (agonist, full agonist; pIC50 7.9; mouse; PMID 8100350)
- BIM 23023 (agonist, full agonist; pKi 8.1; human; PMID 7988476)
- BIM 23023 (agonist, full agonist; pKi 7.0; rat; PMID 9600011)
- BIM 23030 (agonist, full agonist; pKi 7.2-7.8; human; PMID 9650799, 10598788)
- BIM 23034 (agonist, full agonist; pKi 8.1; human; PMID 7988476)
- BIM 23034 (agonist, full agonist; pIC50 7.2; mouse; PMID 8100350)
- BIM 23050 (agonist, full agonist; pIC50 8.3; mouse; PMID 8100350)
- BIM 23050 (agonist, full agonist; pKi 7.8; human; PMID 7988476)
- BIM 23052 (agonist, full agonist; pKi 8.4-9.7; human; PMID 8769372, 9650799, 10598788)
- BIM 23052 (agonist, full agonist; pKi 8.5; rat; PMID 9600011)
- BIM 23052 (agonist, full agonist; pIC50 9.4; mouse; PMID 8100350)
- BIM 23056 (agonist, full agonist; pIC50 6.5; rat; PMID 9166718)
- BIM 23056 (agonist, full agonist; pKi 6.9-7.2; human; PMID 9650799, 10598788)
- BIM 23056 (agonist, full agonist; pIC50 10.7; mouse; PMID 8100350)
- BIM 23058 (agonist, full agonist; pIC50 10.4; mouse; PMID 8100350)
- BIM 23058 (agonist, full agonist; pKi 8.8; human; PMID 7988476)
- BIM 23059 (agonist, full agonist; pIC50 8.2; mouse; PMID 8100350)
- BIM 23066 (agonist, full agonist; pIC50 9.0; mouse; PMID 8100350)
- BIM 23068 (agonist, full agonist; pKi 8.8; human; PMID 7988476)
- BIM 23068 (agonist, full agonist; pKi 8.4; rat; PMID 9600011)
- BIM 23068 (agonist, full agonist; pIC50 9.1; mouse; PMID 8100350)
- BIM 23197 (agonist, full agonist; pIC50 7.6; human; PMID 9045884)
- BIM 23295 (agonist, full agonist; pKi 8.2; rat; PMID 9600011)
- BN-81,644 (agonist, full agonist; pKi 9.2; human; PMID 11520208)
- BN-81,674 (agonist, full agonist; pKi 9.0; human; PMID 11520208)
- BOC-ATE (agonist, full agonist; pIC50 7.5; human; PMID 15709181)
- CGP 23996 (agonist, full agonist; pKi 8.8-9.3; human; PMID 9650799, 10598788)
- Des-AA5-[D-Trp8]SRIF (agonist, full agonist; pIC50 8.4-8.5; human; PMID 15658864)
- KE 108 (agonist, full agonist; pIC50 8.8; human; PMID 12450568)
- L-362,823 (agonist, full agonist; pIC50 10.1; mouse; PMID 8100350)
- L-362,855 (agonist, full agonist; pKi 7.6-8.3; human; PMID 9650799, 10598788)
- L-363,301 (agonist, full agonist; pKi 6.3-7.0; human; PMID 9650799, 10598788)
- L-796,778 (agonist, full agonist, selective; pKi 7.6; human; PMID 9784130)
- NC 4-28B (agonist, full agonist; pIC50 7.0; mouse; PMID 8100350)
- NC 4-28B (agonist, full agonist; pKi 8.0; human; PMID 7988476)
- NC 8-12 (agonist, full agonist; pKi 10.0; human; PMID 7988476)
- NOC-ATE (agonist, full agonist; pIC50 6.5; human; PMID 15709181)
- [111In,90Y]DOTA-LAN (agonist, full agonist; pIC50 6.5; human; PMID 12937948)
- [111In,90Y]DOTA-NOC (agonist, full agonist; pIC50 7.6; human; PMID 12937948)
- [111In,90Y]DOTA-OC (agonist, full agonist; pIC50 7.6; human; PMID 12937948)
- [111In,90Y]DOTA-TOC (agonist, full agonist; pIC50 6.4; human; PMID 12937948)
- [111In]DOTA-BOC-ATE (agonist, full agonist; pIC50 8.3; human; PMID 15709181)
- [111In]DOTA-NOC (agonist, full agonist; pIC50 8.1; human; PMID 12937948)
- [111In]DOTA-NOC-ATE (agonist, full agonist; pIC50 7.9; human; PMID 15709181)
- [125I]CGP 23996 (agonist, full agonist; pKd 9.4; mouse; PMID 8100350)
- [125I]CGP 23996 (agonist, full agonist; pKd 9.8; human; PMID 10598788)
- [125I]LTT-SRIF-28 (agonist, full agonist; pKd 9.4; human; PMID 9784130)
- [125I]LTT-SRIF-28 (agonist, full agonist; pKd 9.7-10.3; human; PMID 9650799, 10598788, 8097479)
- [125I]Tyr10-CST14 (agonist, full agonist; pKd 10.1; human; PMID 9650799, 10598788)
- [125I]Tyr7-Sst3-ODN-8 (agonist, full agonist; pKd 9.6; human; PMID 11095748)
- cortistatin-14 [Cort|Cort] (agonist, full agonist; pKi 9.1-9.9; human; PMID 9650799, 10598788)
- seglitide (agonist, full agonist; pKi 6.6-7.9; human; PMID 8769372, 9650799, 10598788, 7988476, 9724791)
- seglitide (agonist, full agonist; pKi 7.4; rat; PMID 9600011)
- seglitide (agonist, full agonist; pIC50 7.9; mouse; PMID 8100350)
- ACQ090 (antagonist, selective; pKi 7.9; human)
- BIM 23454 (antagonist; pIC50 7.3; human; PMID 11897676)
- BIM 23627 (antagonist; pIC50 7.4; human; PMID 11897676)
- MK-4256 (antagonist, selective; pIC50 9.2; human; PMID 24900499)
- PRL-2915 (antagonist; pKi 7.0; human; PMID 9544214)
- PRL-2970 (antagonist; pKi 7.0; human; PMID 9544214)
- [D-Tyr8]CYN 154806 (antagonist; pKi 6.2-6.7; human; PMID 10818261)
- [L-Tyr8]CYN 154806 (antagonist; pKi 6.2-6.8; human; PMID 10818261)
- sst3-ODN-8 (antagonist; pIC50 8.2; human; PMID 11095748)